Organism: Mus musculus

Receptors in cell-cell communication lists:
Insr (Insulin receptor): listed by OmniPath ligrecextra; inhibition; PMID 10615944, 11289049

Ligand: A0A0R4J1Q7